Target: IHH
Organism: Homo sapiens
Identifier: Q14623
Protein name: Indian hedgehog protein

Regulation collected from pathway and interaction resources:
HHIP (Hedgehog-interacting protein) activates or inhibits IHH [CancerCellMap, CellPhoneDB, Cui2007, HPMR, HPRD, KEGG, NetPath, SIGNOR, SignaLink3, Wang; PMID 10050855, 11435703, 23331499]
Signalling regulators without a cited paper, each activates IHH: ATF4, TGFB1 [Wang]; HHAT, SCUBE2 [KEGG-MEDICUS]
Signalling regulators without a cited paper, each inhibits IHH: FGF2, FGFR3, GAS1 [Wang]; REG3A, ST13 [KEGG]
ATF4 (Cyclic AMP-dependent transcription factor ATF-4) induces transcription of IHH [ExTRI, NTNU.Curated; PMID 19906842, 22879594]
RUNX2 (Runt-related transcription factor 2) induces transcription of IHH [ExTRI, NTNU.Curated, TRRUST, DoRothEA confidence D; PMID 15107406, 21328448]
BMAL1 (Basic helix-loop-helix ARNT-like protein 1) induces transcription of IHH [ExTRI, NTNU.Curated; PMID 22936800]
CTNNB1 (Catenin beta-1) induces transcription of IHH [TFactS; PMID 12782598]
PGR (Progesterone receptor) induces transcription of IHH [ExTRI, NTNU.Curated, RegNetwork, TRED, DoRothEA confidence D; PMID 22155565]
SMAD4 (SMAD family member 4) induces transcription of IHH [RegNetwork, TFactS, TRED, DoRothEA confidence A; PMID 14981086]
TCF7L2 (Transcription factor 7-like 2) represses transcription of IHH [NTNU.Curated; PMID 14770182]
Binding partners, no direction known: DISP1 [KEGG, KEGG-MEDICUS]

Intercellular roles and location: cell surface ligand, extracellular, intracellular, ligand, plasma membrane, secreted, transmembrane
SIGNOR pathways: Sonic Hedgehog
NetPath pathways: Hedgehog
SignaLink pathways: Hedgehog